Pathway figure: GNAQ/GNA11 signaling pathway
Paper: Recent advances in the molecular genetic mechanisms and immune microenvironment of uveal melanoma. Kaidi Yang, et al. Melanoma Res. 2026 Jun;36(3). PMC13124269, F1
Text mining of the figure suggests these Homo sapiens genes: GNAQ, GNA11, TRIO, CTNNB1, PTEN, ARF6, RHO, MTOR

Caption: GNAQ/GNA11 signaling pathway. ① Ligand binding and ARF6 activation: when the ligand binds to CysLTR2, GNAQ/GNA11, and the ARF-guanine nucleotide exchange factor GEP100 coactivate ARF6. This interaction redistributes GNAQ/GNA11 from the cell surface to active signaling vesicles in the cytoplasm, initiating subsequent signaling pathways [61]. GNAQ/GNA11 activates PLCB4, which hydrolyzes PIP2 to generate the second messengers IP3 and DAG. DAG binds to PKC and Ras, leading to the sequential phosphorylation of Ras, Raf, MAPK, and other downstream signaling molecules. These signals are then transmitted to the nucleus to regulate gene expression and induce UM. ② Rho/Rac GTPase pathway: GNAQ/GNA11 directly binds to Trio-mediated Rho/Rac GTPases [69]. Activated ARF6 can also induce the Rho/Rac signaling pathway directly [61]. This activation leads to the downstream activation of FAK, which subsequently activates YAP via MOB1. Additionally, activation of Rho/Rac GTPases stimulates F-actin, further activating YAP. Ultimately, this process triggers YAP/TEAD-mediated transcription [70]. ③ β-catenin pathway: oncogenic GNAQ/GNA11 activation of ARF6 leads to the release of β-catenin from the plasma membrane and its translocation to the nucleus. In the nucleus, β-catenin induces gene transcription and promotes UM cell proliferation [61,64]. ④ PI3K/AKT pathway: although not directly controlled by GNAQ/GNA11, activation of the PI3K/AKT pathway can also induce UM [71,72]. ARF6, ADP-ribosylation factor; GEP, gene expression profiling; UM, uveal melanoma
